PK 11195
Homo sapiens, Comparative Toxicogenomics Database, MeSH C037850

PK 11195 results in increased activity of protein:
- CASP3 (PMID 15519653)
- IL24 (PMID 14678967)
- NR1I2 (PMID 26187274)

PK 11195 results in decreased expression of protein:
- BCL2, BCL2L1 (PMID 15519653)

PK 11195 results in increased expression of mRNA:
- CYP2B6, CYP3A4 (PMID 21315811)

PK 11195 results in increased expression of protein:
- BAX (PMID 15519653)

PK 11195 results in decreased activity of protein:
- NR1I3 (PMID 21315811)

PK 11195 binds to protein:
- TSPO (PMID 15519653)

Interactions in context:
- PK 11195 inhibits the reaction [BCL2 protein results in decreased susceptibility to alachlor] (PMID 12730627)
- PK 11195 inhibits the reaction [BCL2 protein results in decreased susceptibility to Antimycin A] (PMID 12730627)
- PK 11195 inhibits the reaction [BCL2 protein results in decreased susceptibility to mesoxalonitrile] (PMID 12730627)
- PK 11195 inhibits the reaction [BCL2 protein results in decreased susceptibility to pyridaben] (PMID 12730627)
- PK 11195 inhibits the reaction [BCL2 protein results in decreased susceptibility to Rotenone] (PMID 12730627)
- PK 11195 inhibits the reaction [GRIP1 protein binds to NR1I3 protein] (PMID 24224465)
- PK 11195 inhibits the reaction [NR1I3 protein binds to NCOA1 protein] (PMID 23665929)
- PK 11195 promotes the reaction [NR1I3 protein binds to NCOR1 protein] (PMID 23665929)
- [PK 11195 co-treated with RXRA] results in increased activity of NR1I2 protein (PMID 21315811)
- PK 11195 inhibits the reaction [[Rifampin co-treated with RXRA] results in increased activity of NR1I2 protein] (PMID 21315811)
- 1,5-benzothiazepine analog inhibits the reaction [PK 11195 results in decreased activity of NR1I3 protein] (PMID 21315811)
- [4-ethylphenol co-treated with PK 11195] results in decreased activity of NR1I3 protein alternative form (PMID 20869355)
- 4-nonylphenol inhibits the reaction [PK 11195 results in decreased activity of NR1I3 protein] (PMID 21315811)
- 6-(4-chlorophenyl)imidazo(2,1-b)(1,3)thiazole-5-carbaldehyde O-(3,4-dichlorobenzyl)oxime inhibits the reaction [PK 11195 results in decreased activity of NR1I3 protein] (PMID 24224465)
- 7-acetoxy-6,7-dihydro-6-(4-methoxyphenyl)pyrrolo(2,1-d)(1,5)benzothiazepine promotes the reaction [PK 11195 results in decreased activity of NR1I3 protein] (PMID 21315811)
- [Diphenhydramine co-treated with PK 11195] binds to and results in increased activity of NR1I3 protein alternative form (PMID 20869355)
- [Ketoconazole co-treated with PK 11195] results in decreased activity of NR1I3 protein alternative form (PMID 20869355)
- [Loperamide co-treated with PK 11195] results in decreased activity of NR1I3 protein alternative form (PMID 20869355)
- PK 11195 binds to and results in decreased activity of NR1I3 protein (PMID 28289823)
- PK 11195 binds to and results in increased activity of NR1I3 protein mutant form (PMID 20686338)
- PK 11195 inhibits the reaction [SRC protein binds to NR1I3 protein] (PMID 24224465)
- PK 11195 results in decreased susceptibility to [3-pentadecylphenol binds to and results in increased activity of NR1I3 protein alternative form] (PMID 20869355)
- PK 11195 results in decreased susceptibility to [4,4'-bisphenol F binds to and results in increased activity of NR1I3 protein alternative form] (PMID 20869355)
- PK 11195 results in decreased susceptibility to [4-nonylphenol binds to and results in increased activity of NR1I3 protein alternative form] (PMID 20869355)
- PK 11195 results in decreased susceptibility to [Resveratrol binds to and results in increased activity of NR1I3 protein alternative form] (PMID 20869355)
- PK 11195 results in increased susceptibility to [Terphenyl Compounds binds to and results in increased activity of NR1I3 protein alternative form] (PMID 20869355)

Effects on cell and tissue processes:
- PK 11195 inhibits the reaction [4'-chlorodiazepam results in increased cell chemotaxis], in Monocytes, Cells, Cultured (PMID 2994216)
